ModelSEED biochemistry: EC 1.18.1

29 reactions.

NAD + H+ + Reduced-Putidaredoxins <=> NADH + Oxidized-Putidaredoxins
  putidaredoxin-NAD+ reductase, rxn23412; EC 1.18.1.-; MetaCyc RXN-13138; not balanced as written (CI:-1)
NADH + 2 NO + CPLX0-2 <=> H2O + NAD + Nitrous oxide + CPLX0-1
  RXN0-2721.c, rxn28625; EC 1.18.1.-; not balanced as written (CPDFORMERROR)
NAD + Reduced rubredoxin <=> NADH + H+ + Oxidized rubredoxin
  rubredoxin:NAD+ oxidoreductase, rxn06071; EC 1.18.1.1, 1.18.1.3, 1.18.1.4; KEGG R02000; BiGG RNADRr; also called Rubredoxin-NAD reductase reversible; not balanced as written (CPDFORMERROR)
NAD + H+ + 2 Reduced-Rubredoxins <=> NADH + 2 Oxidized-Rubredoxins
  NADH: rubredoxin oxidoreductase, rxn20793; EC 1.18.1.1; MetaCyc RUBREDOXIN--NAD+-REDUCTASE-RXN; also called DPNH-rubredoxin reductase; NADH-rubredoxin oxidoreductase; NADH-rubredoxin reductase; dihydronicotinamide adenine dinucleotide-rubredoxin reductase
NAD + H+ + Reduced-Rubredoxins <=> NADH + Oxidized-Rubredoxins
  Rubredoxin--NAD(+) reductase, rxn28150; EC 1.18.1.1; also called Rubredoxin reductase; not balanced as written (CI:-1)
NADP + H+ + Reducedferredoxin <=> NADPH + Oxidizedferredoxin
  Ferredoxin:NADP+ oxidoreductase, rxn05937; EC 1.18.1.2; BiGG FRDO, FRDOr
NADPH + H+ + flavodoxin (oxidized) <=> NADP + flavodoxin (reduced)
  flavodoxin reductase (NADPH), rxn08519; EC 1.18.1.2; BiGG FLDR
NADP + H+ + ferrodoxin (reduced form 4:2) <=> NADPH + ferrodoxin (oxidized form 4:2)
  ferredoxin-NADP reductase, rxn13705; EC 1.18.1.2; BiGG FNOR; not balanced as written (CI:-2)
NADP + H+ + 2 Reducedferredoxin <=> NADPH + 2 Oxidizedferredoxin
  Ferredoxin:NADP+ oxidoreductase, rxn14159; EC 1.18.1.2; KEGG R01195; not balanced as written (CI:2)
NADP + H+ + 2 Reduced-ferredoxins <=> NADPH + 2 Oxidized-ferredoxins
  TPNH-ferredoxin reductase, rxn17196; EC 1.18.1.2; MetaCyc 1.18.1.2-RXN, RXN-17897; also called NADP+:ferredoxin oxidoreductase; NADPH:ferredoxin oxidoreductase; adrenodoxin reductase; ferredoxin-NADP+ oxidoreductase
NADP + H+ + 2 Reduced-ferredoxins <=> NADPH + 2 Oxidized-ferredoxins
  TPNH-ferredoxin reductase, rxn17197; EC 1.18.1.2; MetaCyc 1.18.1.2-RXN, RXN-17897; also called NADP+:ferredoxin oxidoreductase; NADPH:ferredoxin oxidoreductase; adrenodoxin reductase; ferredoxin-NADP+ oxidoreductase; obsolete duplicate of rxn17196, rxn17198
NADP + H+ + 2 Reduced-ferredoxins <=> NADPH + 2 Oxidized-ferredoxins
  TPNH-ferredoxin reductase, rxn17198; EC 1.18.1.2; MetaCyc 1.18.1.2-RXN, RXN-17897; also called NADP+:ferredoxin oxidoreductase; NADPH:ferredoxin oxidoreductase; adrenodoxin reductase; ferredoxin-NADP+ oxidoreductase; obsolete duplicate of rxn17196, rxn17197
NADP + H+ + Reduced-flavodoxins <=> NADPH + Oxidized-flavodoxins
  Flavodoxin--NADP(+) reductase, rxn19704; EC 1.18.1.2, 1.19.1.1; MetaCyc FLAVONADPREDUCT-RXN; also called Adrenodoxin reductase; Ferredoxin--NADP(+) reductase; not balanced as written (CI:-2)
NADP + H+ + Reduced-flavodoxins <=> NADPH + Oxidized-flavodoxins
  Flavodoxin--NADP(+) reductase, rxn19705; EC 1.18.1.2, 1.19.1.1; MetaCyc FLAVONADPREDUCT-RXN; also called Adrenodoxin reductase; Ferredoxin--NADP(+) reductase; not balanced as written (CI:-2); obsolete duplicate of rxn19704, rxn27856
NADP + H+ + Reduced-flavodoxins <=> NADPH + Oxidized-flavodoxins
  Adrenodoxin reductase, rxn27856; EC 1.18.1.2, 1.19.1.1; MetaCyc FLAVONADPREDUCT-RXN; also called Ferredoxin--NADP(+) reductase; Flavodoxin--NADP(+) reductase; not balanced as written (CI:-2); obsolete duplicate of rxn19704, rxn19705
NADP + H+ + Reducedferredoxin <=> NADPH + Oxidizedferredoxin
  Ferredoxin:NADP+ oxidoreductase, rxn31332; EC 1.18.1.2; BiGG FRDO, FRDOr; obsolete duplicate of rxn05937
NADP + H+ + Reduced flavodoxin <=> NADPH + Oxidized flavodoxin
  Ferredoxin--NADP(+) reductase, rxn32427; EC 1.18.1.2; Rhea 50756, 50757, 50758, 50759; not balanced as written (CPDFORMERROR)
NADP + H+ + Reduced-ferredoxins <=> NADPH + Oxidized-ferredoxins
  Adrenodoxin reductase, rxn38837; EC 1.18.1.2; also called Ferredoxin--NADP(+) reductase; not balanced as written (CI:-1)
NAD + H+ + Reducedferredoxin <=> NADH + Oxidizedferredoxin
  Ferredoxin:NAD oxidoreductase, rxn06990; EC 1.18.1.3; KEGG R05875
NAD + H+ + 2 Reduced-2Fe-2S-Ferredoxins <=> NADH + 2 Oxidized-2Fe-2S-Ferredoxins
  NAD+-ferredoxin reductase, rxn19700; EC 1.18.1.3; MetaCyc FERREDOXIN--NAD+-REDUCTASE-RXN; also called NADH flavodoxin oxidoreductase; NADH-ferredoxin NAP reductase (component of naphthalene dioxygenase multicomponent enzyme system); NADH-ferredoxin TOL reductase (component of toluene dioxygenase); NADH-ferredoxin oxidoreductase
NAD + H+ + Reduced-2-4Fe-4S-Ferredoxins <=> NADH + Oxidized-2-4Fe-4S-Ferredoxins
  NAD+-ferredoxin reductase, rxn22825; EC 1.18.1.3; MetaCyc RXN-12365; also called NADH flavodoxin oxidoreductase; NADH-ferredoxin NAP reductase (component of naphthalene dioxygenase multicomponent enzyme system); NADH-ferredoxin TOL reductase (component of toluene dioxygenase); NADH-ferredoxin oxidoreductase
NAD + H+ + Reducedferredoxin <=> NADH + Oxidizedferredoxin
  Ferredoxin:NAD oxidoreductase, rxn31333; EC 1.18.1.3; KEGG R05875; obsolete duplicate of rxn06990
NADP + Reduced rubredoxin <=> NADPH + H+ + Oxidized rubredoxin
  Reduced rubredoxin:NADP+ oxidoreductase, rxn06072; EC 1.18.1.4; KEGG R02002; also called Reduced rubredoxin:NAD+ oxidoreductase; not balanced as written (CPDFORMERROR)
H+ + NAD-P-OR-NOP + 2 Reduced-Rubredoxins <=> NADH-P-OR-NOP + 2 Oxidized-Rubredoxins
  NAD(P)+-rubredoxin oxidoreductase, rxn20794; EC 1.18.1.4; MetaCyc RUBREDOXIN--NADP+-REDUCTASE-RXN; also called NAD(P)H-rubredoxin oxidoreductase; dinucleotide phosphate reductase; rubredoxin-NAD(P)+ reductase; rubredoxin-nicotinamide adenine
NAD + Putidaredoxin <=> NADH + H+ + Oxidized putidaredoxin
  putidaredoxin:NAD+ oxidoreductase, rxn39984; EC 1.18.1.5; KEGG R10048; not balanced as written (CPDFORMERROR)
NAD + H+ + 2 Reduced-Putidaredoxins <=> NADH + 2 Oxidized-Putidaredoxins
  unnamed reaction, rxn47755; EC 1.18.1.5; MetaCyc RXN-13138
NADP + H+ + 2 Reduced adrenodoxin <=> NADPH + 2 Oxidized adrenodoxin
  adrenodoxin:NADP+ oxidoreductase, rxn40048; EC 1.18.1.6; KEGG R10159; Rhea 42312, 42313, 42314, 42315; not balanced as written (CPDFORMERROR)
NADP + H+ + 2 Reduced-adrenal-ferredoxins <=> NADPH + 2 Oxidized-adrenal-ferredoxins
  unnamed reaction, rxn47573; EC 1.18.1.6; MetaCyc RXN-13685
H+ + NAD-P-OR-NOP + 2 Reduced-2Fe-2S-Ferredoxins <=> NADH-P-OR-NOP + 2 Oxidized-2Fe-2S-Ferredoxins
  ferredoxin--NAD(P)+ reductase, rxn44938; EC 1.18.1.7; MetaCyc RXN-14040